IlvY regulon
Citrobacter koseri ATCC BAA-895, RegPrecise 3

Biological process: Branched-chain amino acid biosynthesis
Effector: 2-Acetolactate
Regulator family: LysR
Regulator locus tag: CKO_00112
Regulog: IlvY - Enterobacteriales
Regulator type: Transcription factor
Regulation mode: repressor (activator)
Size: 2 genes in 2 operons
Method: comparative genomics reconstruction; positions are relative to the first gene's start codon

Regulated operons:
Operon ilvY
  Sites: ATTGCGGAAATTGATAT at -142 (score 4.7); ATTGCAATTTCTGCAAC at -111 (score 5.1)
  ilvY (CKO_00112): transcriptional activator IlvY
Operon ilvC
  Sites: GTTGCAGAAATTGCAAT at -143 (score 5.1); ATATCAATTTCCGCAAT at -112 (score 4.7)
  ilvC (CKO_00113): ketol-acid reductoisomerase
